MNXR155368: Cerivastatin uptake by hepatocytes by active transport

Reaction: H(+) [side 1] + ADP [side 1] + Cerivastatin [side 1] + phosphate [side 1] = ATP [side 1] + Cerivastatin [side 2] + H2O [side 1]
Mass and charge balanced. Transport between compartments.

The same reaction in each source database:
- BiGG CRVSATPthc (Cerivastatin uptake by hepatocytes by active transport): ADP C10H12N5O10P2 [cytosol] + H+ [cytosol] + Phosphate [cytosol] + Cerivastatin [cytosol] = ATP C10H12N5O13P3 [cytosol] + H2O H2O [cytosol] + Cerivastatin [extracellular]
